Increased, oocyte maturation leads to induced spawning
Key event relationship 1328, AOP-Wiki
Upstream event: Increased, oocyte maturation
Downstream event: induced spawning

Part of:
- 5-hydroxytryptamine transporter (5-HTT) inhibition leading to population increase (AOP 195)